Kinase: ROCK1 (Rho associated coiled-coil containing protein kinase 1)
Species: Bos taurus
Database: PhosphoSitePlus kinase-substrate dataset
Notation: residue and position, then seven residues on each side, with modifiable residues in lower case

Substrates (2):
- MYL12A (myosin, light chain 12A, regulatory, non-sarcomeric): S20 KRPQRAtsNVFAMFD (in vivo, human kinase); T19 KKRPQRAtsNVFAMF (in vivo, human kinase)
- NEFL (neurofilament light chain): S27 ETPRVHIsSVRSGYS in Filament_head (in vitro, human kinase); S58 LSVRRsYsSSSGsLM in Filament_head (in vitro, human kinase)
